SPTY2D1 (SPT2 chromatin protein domain containing 1)
Homo sapiens, CollecTRI2

Regulator class: candidate transcription cofactor
Content: signed links from curated resources and from text mining of abstracts (ExTRI2); counts in brackets are statements of an increase or a decrease

Repressed targets (1):
- MON1B (MON1 vesicular trafficking associated B): ExTRI2; PMID 21220514
